FABP5, fatty acid binding protein 5 (psoriasis-associated) (Macaca mulatta)
============================================================

Lipid-related gene in the LIPID MAPS Proteome Database (LMP014082). Gene ID 701009. UniProt F6YIY5.

Alternate names: fatty acid-binding protein, epidermal; Epidermal-type fatty acid-binding protein;
Map Location: chromosome:8
Similarity: Belongs to the calycin superfamily. Fatty-acid binding protein (FABP) family.
KEGG pathways: PPAR signaling pathway
GO function: lipid binding (IEA); transporter activity (IEA)
Domains: Calycin; Calycin-like; Cytosolic fatty-acid binding; Lipocalin/cytosolic fatty-acid binding domain